ARHGAP9: pathway-derived functional interactions
Reactome functional interaction network. Organism: Homo sapiens.

ARHGAP9 acts on [activation, catalysis] RAC1.
ARHGAP9 acts on [activation] RHOA.